Pathway figure: Summary of signaling events leading to PRKD2-dependent induction of senescence in p53wt and p53mut GBM cells
Paper: Silencing of protein kinase D2 induces glioma cell senescence via p53-dependent and -independent pathways. Eva Bernhart, et al. Neuro Oncol. 2014 Jul;16(7):933-945. PMC4057133, Fig. 6
Candidate Homo sapiens genes, from OCR of the figure and alias matching: PRKD2, CDK4, CDK2, CCND1, E2F1

Caption: Summary of signaling events leading to PRKD2-dependent induction of senescence in p53wt and p53mut GBM cells. RTK and/or GPCR signaling induces PKCs and downstream PRKD2 activation. Silencing of PRKD2 attenuates AKT activation (and MAPK activation in U87MG cells). In p53wt U87MG and primary GBM2 cells, this leads to increased p53, p21, and p27 expression. As a consequence, diminished cyclin-CDK activation, hypophosphorylation of pRb, and reduced transcription of E2F target genes induce senescence. In p53mut GM133 and Gli25 primary cells, PRKD2 silencing results in decreased AKT activation, upregulation of p15 and p27, G1/S arrest, and downregulated E2F1 transcription. Also this pathway induces senescence; however, the signaling modules downstream of p15 and p27 that are ultimately responsible for the induction of senescence remain to be elucidated.
